Organism: Homo sapiens
Source: CellTypist, cell subtype

Members (7):
C1QC, CCL24, CD5L, IFI30, OR2A25, SELENOP, SPIC

Category: Erythrophagocytic macrophages